Organism: Homo sapiens

Receptors in cell-cell communication lists:
OXGR1 (2-oxoglutarate receptor 1): listed by Pavlicev 2017

Ligand: IDH2
Protein name: Isocitrate dehydrogenase [NADP], mitochondrial